Regulon: S15 regulon
Species: Oceanicaulis alexandrii HTCC2633
Database: RegPrecise 3
Biological process: Ribosome biogenesis
Regulator family: RF00114
Regulog: S15 - Rhodobacterales
Regulator type: RNA regulatory element
Size: 1 genes in 1 operons
Method: comparative genomics reconstruction; positions are relative to the first gene's start codon

Regulated operons:
- rpsO. Element: GCGATCGGCGAAGCA... at -75 (score 16.9). Genes: rpsO (OA2633_10304): SSU ribosomal protein S15p (S13e).
